SSTR1
Organism: Homo sapiens
Identifier: P30872
Protein name: Somatostatin receptor type 1

Regulation collected from pathway and interaction resources:
SST (Somatostatin) activates SSTR1 [CellCall, CellChatDB, CellPhoneDB, CellTalkDB, EMBRACE, Fantom5, Guide2Pharma, HPMR, HPRD, KEGG, Ramilowski2015, STRING, Wang, connectomeDB2020, iTALK, scConnect; PMID 10598788, 11520208, 1346068, 15333679, 7988476, 8769372, 9600011, 9650799, 9724791, 9784130]
CORT (Cortistatin) activates SSTR1 [CellChatDB, CellPhoneDB, CellTalkDB, EMBRACE, Fantom5, Guide2Pharma, HPMR, HPRD, KEGG, Ramilowski2015, STRING, Wang, connectomeDB2020, iTALK, scConnect; PMID 10598788, 11011067, 15333679, 9125122, 9205124, 9650799]
EZH2 (Histone-lysine N-methyltransferase EZH2) represses transcription of SSTR1 [ExTRI, SIGNOR, TRRUST; PMID 22144423]
Transcription factors without a cited paper, each regulates transcription of SSTR1: E2F1 [PAZAR, RegNetwork, TRED, DoRothEA confidence A]
Small molecules without a cited paper, each acts on SSTR1: 2733335, 6918011 [CancerDrugsDB]
Binding partners, no direction known: SSTR5 [HINT, HPRD; PMID 10713101, 15247250]

Intercellular roles and location: cell surface, extracellular, intracellular, plasma membrane, plasma membrane transmembrane, receptor, transmembrane